Organism: Bacillus subtilis 168
Source: SubtiWiki functional category

Genes and their functions:
- bslA (BSU_31080): biofilm formation, control of entry into sporulation via the phosphorelay
   product: biofilm surface layer, inhibitor of kinA autophosphorylation
   reaction: inhibits kinA autophophorylation [PMID 23335417]; contributes to the surface stiffness and increases the surface roughness of NCIB 3610 bioflms [PMID 26873313]
   localization: extracellular (signal peptide) [PMID 18957862]; biofilm matrix in an extracellular polysaccharide-dependent manner [PMID 22571672]; forms a layer on the biofilm surface [PMID 22571672]
- kapB (BSU_31460): control of sporulation initiation
   product: activator of kinB in the initiation of sporulation
   localization: cell membrane (according to UniProt)
- kbaA (BSU_01560): control of sporulation initiation
   product: effector of KinB activity
   localization: cell membrane (according to UniProt)
- pxpB (BSU_04080): detoxification of 5-oxoproline, control of the phosphorelay, initiation of sporulation
   product: subunit of 5-oxoprolinase, inhibitor of kinA
   reaction: 5-oxoproline + ATP => glutamate + ADP + Pi [PMID 28830929]
   effectors: binding of pxpC prevents pxpB from binding to kinA [PMID 9334321]
   kinetics: Km (5-oxoproline): 39 M [PMID 28830929]
- pxpC (BSU_04090): detoxification of 5-oxoproline, control of the phosphorelay, initiation of sporulation
   product: subunit of 5-oxoprolinase, antagonist of KipI
   reaction: 5-oxoproline + ATP => glutamate + ADP + Pi [PMID 28830929]
   kinetics: Km (5-oxoproline): 39 M [PMID 28830929]
- sda (BSU_25690): mediates a developmental checkpoint coupling initiation of Sporulation (phosphorylation of spo0A)to the function of replication initiation proteins
   product: developmental checkpoint protein
   reaction: Sda is a checkpoint protein that is upregulated in response to replication stress [PMID 11207367]; Sda inhibits the autokinase activity of kinA (and likely kinB as well). This in its turn results in reduced levels of Spo0A~P]]. Thus, replication stressed cells will not initiate sporulation.
- sivA (BSU_37800): control of entry into sporulation via the phosphorelay
   product: inhibitor of kinA autophosphorylation
   reaction: inhibits kinA autophophorylation [PMID 23335417]
   localization: membrane (according to Swiss-Prot); extracellular (signal peptide) [PMID 18957862]
- sivC (BSU_15960): control of entry into sporulation via the phosphorelay
   product: inhibitor of entry into sporulation
   reaction: inhibits kinB or kinC activity [PMID 23335417]
   localization: extracellular (signal peptide) [PMID 18957862]

This is the category Proteins controlling the activity of the kinases

Parent categories: Information processing > Regulation of gene expression > phosphorelay
